# Targets of HDA1

Organism: Saccharomyces cerevisiae S288C
Source: Saccharomyces Genome Database

Repressed targets (1):
- MEF1 (YLR069C), Mef1p: cellular response to oleic acid; mitotic cell cycle; chromatin immunoprecipitation, mitotic cell cycle

Regulator gene: YNL021W, histone deacetylase HDA1
